POM121L9P (Homo sapiens): relations recorded in Comparative Toxicogenomics Database

POM121L9P is affected by 2,2',5,5'-tetrachlorobiphenyl [PMID 36804509]; benzo[a]pyrene [PMID 32234424]; bisphenol A [PMID 27685785]; butanal [PMID 26079696]; copper(II) sulfate [PMID 19549813]; nickel atom [PMID 24768652, 25583101]; propanal [PMID 26079696]; silicon dioxide [PMID 25895662]; triclosan [PMID 30510588]; valproic acid [PMID 29154799].